Reaction: diphosphate (MNXM11) + 3',5'-cyclic AMP (MNXM243) = dATP (MNXM286) + H2O (WATER)
Not balanced or not checked.
Compounds:
- diphosphate (MNXM11; chebi:33019), HO7P2, charge -3, SMILES [H]OP(=O)([O-])OP(=O)([O-])[O-]
- 3',5'-cyclic AMP (MNXM243; chebi:58165), C10H11N5O6P, charge -1, SMILES NC1=C2N=CN([C@@H]3O[C@@H]4COP(=O)([O-])O[C@H]4[C@H]3O)C2=NC=N1
- dATP (MNXM286; chebi:61404), C10H12N5O12P3, charge -4, SMILES NC1=NC=NC2=C1N=CN2[C@H]1C[C@H](O)[C@@H](COP(=O)([O-])OP(=O)([O-])OP(=O)([O-])[O-])O1
- H2O (WATER; mnx:WATER), H2O, charge 0, SMILES [H]O[H]

The same reaction in each source database:
- ModelSEED: H2O + dATP = PPi + 3 H+ + cAMP

Names: Nucleoside-triphosphate diphosphatase; 3.6.1.19-RXN.c.chlamyexp.CAMP_DATP; NTP diphosphatase; NTP pyrophosphatase; NTP pyrophosphohydrolase; Nucleoside-triphosphate pyrophosphatase; nucleoside-triphosphate pyrophosphohydrolase
EC numbers: 3.6.1.19 (Transferred entry: 3.6.1.9)
Source identifiers: ModelSEED rxn38856
MetaNetX MNXR182566
